Text mining of the figure suggests these Homo sapiens genes: MSC, DLL4, NOTCH1

Caption: Vascular regeneration after MI. Hypoxia triggers vascular regeneration in the damaged heart tissue. Hypoxia Inducible factor (HIFs) stimulate the production of vascular endothelial growth factor (VEGF), which promotes the degradation of the basement membrane, allowing the migration of ECs and the recruitment of stem/precursor cells. In particular, endothelial progenitor cells (EPCs), cardiac progenitor cells (CPCs), and mesenchymal stem cells (MSCs) are recruited to the site of injury, where they release a variety of pro-angiogenic factors and miRNAs. These signals stimulate pre-existing endothelial cells (ECs) to differentiate into tip and stalk cells, which drive the sprouting of new blood vessels. Additionally, the EPCs themselves are stimulated to differentiate into mature ECs, contributing directly to the formation of new vasculature. These mechanisms are mainly regulated by the DLL4/Notch signalling pathway driven by cytokines such as interleukins (IL-6 and IL-10) (as described in Section 4.2. paragraph). In the final stages, pericytes are recruited to stabilise and mature the newly formed vessels, ensuring proper vascular function in the healing heart
Paper: Recent Insights into Endogenous Mammalian Cardiac Regeneration Post-Myocardial Infarction. Erika Fiorino, et al. Int J Mol Sci. 2024 Nov;25(21). PMC11546116, F3
Pathway figure: Vascular regeneration after MI
